Regulator: PDYN
Type: protein
Organism: Homo sapiens
Identifier: P01213
Protein name: Proenkephalin-B

Targets:
1. PDYN up-regulates the activity of OPRK1 by binding. PMID 9262330
2. PDYN up-regulates the activity of OPRD1 by chemical activation. PMID 9686407
3. PDYN up-regulates the activity of OPRK1 by chemical activation. PMID 9686407
4. PDYN up-regulates the activity of OPRM1 by chemical activation. PMID 9686407